dTDP-sibirosamine biosynthesis (MetaCyc pathway; reactions matched in BKMS-react)

1. dTTP + alpha-D-glucose 1-phosphate = diphosphate + dTDP-alpha-D-glucose
   enzyme: glucose-1-phosphate thymidylyltransferase (EC 2.7.7.24) [Escherichia coli K-12 rfbA, rffH; Bacillus subtilis subsp. subtilis str. 168 rmlA]; UTP-monosaccharide-1-phosphate uridylyltransferase (EC 2.7.7.64) [Arabidopsis thaliana USP]; UTP-glucose-1-phosphate uridylyltransferase (EC 2.7.7.9) [Homo sapiens UGP2; Mus musculus Ugp2; Saccharomyces cerevisiae S288C UGP1, YHL012W; Escherichia coli K-12 galF, galU; Arabidopsis thaliana GLCNAC1PUT2, UGP1, UGP2, UGP3; Bacillus subtilis subsp. subtilis str. 168 gtaB, yngB, ytdA]
   note: natural substrates
   ids: KEGG R02328; MetaCyc DTDPGLUCOSEPP-RXN; SABIO-RK 2281,8935; BRENDA BR47871,BS426212
2. S-adenosyl-L-methionine + dTDP-4-dehydro-beta-L-rhamnose = dTDP-4-dehydro-3-methyl-beta-L-rhamnose + S-adenosyl-L-homocysteine + H+
   enzyme:  (EC 2.1.1)
   note: natural substrates
   ids: MetaCyc RXN-23238
3. S-adenosyl-L-methionine + dTDP-4-amino-4-deoxy-3-methyl-beta-L-rhamnose = dTDP-sibirosamine + S-adenosyl-L-homocysteine + H+
   enzyme:  (EC 2.1.1)
   note: natural substrates
   ids: MetaCyc RXN-23240
4. dTDP-4-amino-4-deoxy-3-methyl-beta-L-rhamnose + 2-oxoglutarate = dTDP-4-dehydro-3-methyl-beta-L-rhamnose + L-glutamate
   enzyme:  (EC 2.6.1)
   note: natural substrates
   ids: MetaCyc RXN-23239
5. dTDP-alpha-D-glucose = dTDP-4-dehydro-6-deoxy-alpha-D-glucose + H2O
   enzyme: dTDP-glucose 4,6-dehydratase (EC 4.2.1.46) [Escherichia coli K-12 rfbB, rffG; Bacillus subtilis subsp. subtilis str. 168 rfbB]; UDP-glucose 4,6-dehydratase (EC 4.2.1.76) [Homo sapiens TGDS; Mus musculus Tgds; Arabidopsis thaliana RHM1, RHM2, RHM3]
   note: natural substrates
   ids: KEGG R06513; MetaCyc DTDPGLUCDEHYDRAT-RXN; SABIO-RK 2648,8948; BRENDA BR425
6. dTDP-4-dehydro-6-deoxy-alpha-D-glucose = dTDP-4-dehydro-beta-L-rhamnose
   enzyme: dTDP-4-dehydrorhamnose 3,5-epimerase (EC 5.1.3.13) [Escherichia coli K-12 rfbC; Arabidopsis thaliana NRS/ER]
   note: natural substrates
   ids: KEGG R06514; MetaCyc DTDPDEHYDRHAMEPIM-RXN; SABIO-RK 2651; BRENDA BR188,BS368619
Gene names in square brackets are Swiss-Prot proteins with that EC number.